# Prkd2, protein kinase D2 (Mus musculus)

Lipid-related gene in the LIPID MAPS Proteome Database (LMP005936). Gene ID 101540. UniProt Q8BZ03.

Synonyms: AI325941; PKD2
Alternate names: serine/threonine-protein kinase D2; nPKC-D2
Map Location: 7 A2 7
EC Number: 2.7.11.13
Catalytic Activity: ATP + a protein = ADP + a phosphoprotein.
Cofactor: Name=Mg(2+); Xref=ChEBI:CHEBI:18420; Evidence={ECO:0000250};
Enzyme Regulation: Activated by DAG and phorbol esters. Phorbol- ester/DAG-type domains bind DAG, mediating translocation to membranes. Autophosphorylation of Ser-711 and phosphorylation of Ser-707 by PKC relieves auto-inhibition by the PH domain (By similarity). {ECO:0000250}.
Function: Serine/threonine-protein kinase that converts transient diacylglycerol (DAG) signals into prolonged physiological effects downstream of PKC, and is involved in the regulation of cell proliferation via MAPK1/3 (ERK1/2) signaling, oxidative stress- induced NF-kappa-B activation, inhibition of HDAC7 transcriptional repression, signaling downstream of T-cell antigen receptor (TCR) and cytokine production, and plays a role in Golgi membrane trafficking, angiogenesis, secretory granule release and cell adhesion. May potentiate mitogenesis induced by the neuropeptide bombesin by mediating an increase in the duration of MAPK1/3 (ERK1/2) signaling, which leads to accumulation of immediate-early gene products including FOS that stimulate cell cycle progression. In response to oxidative stress, is phosphorylated at Tyr-439 by ABL1, which leads to the activation of PRKD2 without increasing its catalytic activity, and mediates activation of NF-kappa-B. In response to the activation of the gastrin receptor CCKBR, is phosphorylated at Ser-244 by CSNK1D and CSNK1E, translocates to the nucleus, phosphorylates HDAC7, leading to nuclear export of HDAC7 and inhibition of HDAC7 transcriptional repression of NR4A1/NUR77. Upon TCR stimulation, is activated independently of ZAP70, translocates from the cytoplasm to the nucleus and is required for interleukin-2 (IL2) promoter up-regulation. During adaptive immune responses, is required in peripheral T-lymphocytes for the production of the effector cytokines IL2 and IFNG after TCR engagement and for optimal induction of antibody responses to antigens. In epithelial cells stimulated with lysophosphatidic acid (LPA), is activated through a PKC-dependent pathway and mediates LPA-stimulated interleukin-8 (IL8) secretion via a NF- kappa-B-dependent pathway. During TCR-induced T-cell activation, interacts with and is activated by the tyrosine kinase LCK, which results in the activation of the NFAT transcription factors. In the trans-Golgi network (TGN), regulates the fission of transport vesicles that are on their way to the plasma membrane and in polarized cells is involved in the transport of proteins from the TGN to the basolateral membrane. Plays an important role in endothelial cell proliferation and migration prior to angiogenesis, partly through modulation of the expression of KDR/VEGFR2 and FGFR1, two key growth factor receptors involved in angiogenesis. In secretory pathway, is required for the release of chromogranin-A (CHGA)-containing secretory granules from the TGN. Downstream of PRKCA, plays important roles in angiotensin-2- induced monocyte adhesion to endothelial cells. {ECO:0000269 PubMed:17226786, ECO:0000269 PubMed:20819079}.
Ptm: Phosphorylation of Ser-873 correlates with the activation status of the kinase. Ser-707 is probably phosphorylated by PKC. Phosphorylation at Ser-244 by CSNK1D and CSNK1E promotes nuclear localization and substrate targeting. Phosphorylation at Ser-244, Ser-707 and Ser-711 is required for nuclear localization. Phosphorylated at Tyr-438 by ABL1 in response to oxidative stress (By similarity). {ECO:0000250}.
Similarity: Belongs to the protein kinase superfamily. CAMK Ser/Thr protein kinase family. PKD subfamily. {ECO:0000305}.
Similarity: Contains 1 PH domain. {ECO:0000255 PROSITE- ProRule:PRU00145}.
Similarity: Contains 1 protein kinase domain. {ECO:0000255 PROSITE-ProRule:PRU00159}.
Similarity: Contains 2 phorbol-ester/DAG-type zinc fingers. {ECO:0000255 PROSITE-ProRule:PRU00226}.
Subcellular Location: Cytoplasm {ECO:0000250}. Cell membrane {ECO:0000250}. Golgi apparatus, trans-Golgi network {ECO:0000250}. Note=Translocation to the cell membrane is required for kinase activation. Accumulates in the nucleus upon CK1-mediated phosphorylation after activation of G-protein-coupled receptors. Nuclear accumulation is regulated by blocking nuclear export of active PRKD2 rather than by increasing import (By similarity). {ECO:0000250}.
Subunit: Interacts (via C-terminus) with LCK. {ECO:0000250}.
KEGG pathways: Rap1 signaling pathway
GO function: ATP binding (IEA); metal ion binding (IEA); protein kinase C activity (IEA)
GO process: angiogenesis (IEA); cell adhesion (IEA); cell death (IEA); intracellular signal transduction (IEA); peptidyl-serine phosphorylation (IEA); positive regulation of angiogenesis (ISS); positive regulation of blood vessel endothelial cell migration (IEA); positive regulation of cell adhesion (ISS); positive regulation of CREB transcription factor activity (IEA); positive regulation of DNA biosynthetic process (IDA); positive regulation of endothelial cell chemotaxis by VEGF-activated vascular endothelial growth factor receptor signaling pathway (IEA); positive regulation of endothelial cell migration (ISS); positive regulation of endothelial cell proliferation (ISS); positive regulation of ERK1 and ERK2 cascade (IDA); positive regulation of fibroblast growth factor receptor signaling pathway (ISS); positive regulation of histone deacetylase activity (IEA); positive regulation of interleukin-2 production (IMP); positive regulation of interleukin-8 production (ISS); positive regulation of NF-kappaB transcription factor activity (ISS); positive regulation of peptidyl-serine phosphorylation (IEA); positive regulation of sequence-specific DNA binding transcription factor activity (ISS); positive regulation of T cell receptor signaling pathway (IMP); positive regulation of transcription from RNA polymerase II promoter (IEA); positive regulation of vascular endothelial growth factor receptor signaling pathway (ISS); protein autophosphorylation (IEA); T cell receptor signaling pathway (IEA)
GO component: Golgi apparatus (IEA); nucleus (IEA); plasma membrane (IEA)
Domains: Diacylglycerol/phorbol-ester binding; Pleckstrin homology domain; Pleckstrin homology-like domain; Protein kinase C-like, phorbol ester/diacylglycerol-binding domain; Protein kinase domain; Protein kinase, ATP binding site; Protein kinase-like domain; Protein_Kinase_C_mu-related; Serine/threonine-protein kinase, active site; Serine/threonine/dual specificity protein kinase, catalytic domain